Relations of Homo sapiens ASPHD2 in Comparative Toxicogenomics Database, through Pathway Commons
Pathway Commons computed the links between genes from records about chemicals. Many just mean that two genes share a chemical or a treatment in the cited papers.

ASPHD2 has its expression controlled by NOG [PMID 27188386]; TGFB1 [PMID 30165855].
ASPHD2 is affected by 17beta-estradiol [PMID 20660070, 30165855]; Aflatoxin B2 alpha [PMID 30157460]; Lactic Acid [PMID 30851411]; N(alpha)-methyl-L-tryptophan [PMID 31054353]; aflatoxin B1 [PMID 20106945, 30157460]; aflatoxin M1 [PMID 30928695]; aldehyde [PMID 25014914]; all-trans-retinoic acid [PMID 21934132]; avobenzone [PMID 31016361]; benzo[a]pyrene [PMID 27901495]; butanal [PMID 26079696]; cadmium atom [PMID 24376830]; cyclosporin A [PMID 20106945]; dorsomorphin [PMID 27188386]; ethyl methanesulfonate [PMID 23649840]; lead(0) [PMID 22313790]; methyl methanesulfonate [PMID 23649840]; nickel atom [PMID 24768652, 25583101]; paracetamol [PMID 29067470]; pentanal [PMID 26079696]; perfluorooctanoic acid [PMID 36326898]; phenylmercury acetate [PMID 26272509, 27188386]; progesterone [PMID 20660070]; propanal [PMID 26079696]; temozolomide [PMID 31758290].
ASPHD2 is affected by trichostatin A [PMID 24935251, 26272509, 27188386]; valproic acid [PMID 17963808, 21427059, 23179753, 24935251, 25979313, 29154799]; zoledronic acid [PMID 24714768].